Curated chemical-gene interactions, Comparative Toxicogenomics Database
Organism: Rattus norvegicus

Interactions in context:
- the compound promotes the reaction [CAMK2A protein binds to DRD3 protein] (PMID 19217379)
- Nifedipine inhibits the reaction [the compound promotes the reaction [CAMK2A protein binds to DRD3 protein]] (PMID 19217379)

Effects on cell and tissue processes:
- the compound affects monoatomic ion transport, in Heart Ventricles (PMID 7685384)
- the compound inhibits the reaction [linsidomine results in increased negative regulation of cytosolic calcium ion concentration], in Cerebellar Cortex, Interneurons, Cells, Cultured (PMID 15686499)

Compound: FPL 64176 (MeSH C071658)
